Organism: Pseudomonas aeruginosa PAO1
Location: Cytoplasmic
Specific function: catalytic activity, prenyltransferase activity

## Gene Ontology
Function: catalytic activity; prenyltransferase activity

Protein: probable aromatic acid decarboxylase (PA4019)